2 reactions in ModelSEED biochemistry, ordered through shared intermediates.

1. amine dehydrogenase (rxn23809): H2O + Methanamine + Oxidized-Amicyanins <=> NH3 + Formaldehyde + 2 H+ + Reduced-Amicyanins. EC 1.4.9.1
2. unnamed reaction (rxn45002): H2O + Methanamine + 2 Oxidized-Amicyanins <=> NH3 + Formaldehyde + 2 H+ + 2 Reduced-Amicyanins. EC 1.4.9.1

Name of this MetaCyc pathway: methylamine degradation I
Classes: Methylamine Degradation; Methanol Oxidation; C1 Compound Utilization and Assimilation; Amine and Polyamine Degradation; Degradation/Utilization/Assimilation
Contained in: methanol and methylamine oxidation to formaldehyde; superpathway of C1 compounds oxidation to CO2